Pathway figure: Correlation between characteristics and pharmacological effects of monoterpene glycosides and tannins in Radix Paeoniae Alba
Paper: The correlation between characteristics and pharmacological effects of monoterpene glycosides and tannins in Radix Paeoniae Alba. Qitong Zheng, et al. J Pharm Anal. 2026 Mar;16(3). PMC13018857, F6
Automatic matches of the figure's words to Homo sapiens gene names (unchecked): IRF6, NLRP3, IL1A, IL1B, IL18, HIF1A, MIR210

Caption: Paeoniflorin (PF) inhibits the hypoxia-inducible factor-1 subunit alpha (HIF-1α)/microRNA-210 (miR-210)/caspase-1/gasdermin (GSDM) D (GSDMD) signaling pathway, and reduces the release of inflammatory substances and the production of reactive oxygen species (ROS), thereby exerting therapeutic effects in depression. LPS: lipopolysaccharide; NLRP3: NLR family pyrin domain containing 3; GSDMD-C: GSDM D C-terminal domain; GSDMD-N: GSDM D N-terminal domain; IL-1β: interleukin-1β
